Complex: BANF1 homodimer
Species: Homo sapiens
Database: CORUM
Functions: DNA binding; response to biotic stimulus
Purification: nuclear magnetic resonance
Reference: PMID 9783751

Subunits (1):
- BANF1 (barrier to autointegration nuclear assembly factor 1): Barrier-to-autointegration factor; 2 copies
